ARC (Homo sapiens): relations recorded in Comparative Toxicogenomics Database
Pathway Commons computed the links between genes from records about chemicals. Many just mean that two genes share a chemical or a treatment in the cited papers.

ARC has its expression controlled by BDNF.
ARC is affected by 15-acetyldeoxynivalenol [PMID 23792671]; 17beta-estradiol [PMID 19420261, 31614463]; 2-(2-amino-3-methoxyphenyl)chromen-4-one [PMID 21040763]; Aflatoxin B2 alpha [PMID 30157460]; Copper [PMID 20971185, 24690739]; Licochalcone B [PMID 33647349]; N(alpha)-methyl-L-tryptophan [PMID 31054353]; Nicotine [PMID 23825647]; Resveratrol [PMID 23557933]; Silver [PMID 26014281]; Zinc deficiency [PMID 18593933]; acrylamide [PMID 32763439]; aflatoxin B1 [PMID 30157460]; aldehyde [PMID 25014914]; all-trans-retinoic acid [PMID 23724009]; amiodarone [PMID 19774075]; aristolochic acid A [PMID 33212167]; benzo[a]pyrene [PMID 27901495]; benzo[e]pyrene [PMID 30157460]; birabresib [PMID 35486664]; bis(2-ethylhexyl) phthalate [PMID 31163220]; butanal [PMID 26079696]; cisplatin [PMID 21858171, 27392435]; copper(II) oxide [PMID 22077320]; copper(II) sulfate [PMID 19549813].
ARC is affected by dieldrin [PMID 31068361]; disulfiram [PMID 24690739]; formaldehyde [PMID 20655997]; iron dichloride [PMID 35984750]; methapyrilene [PMID 30157460]; methylisothiazolinone [PMID 31629900]; methylmercury chloride [PMID 19465457, 28001369]; pentanal [PMID 26079696]; piroxicam [PMID 21858171]; propanal [PMID 26079696]; silicon dioxide [PMID 25895662]; sodium arsenite [PMID 28589171]; temozolomide [PMID 31758290]; thimerosal [PMID 16870260]; urethane [PMID 28818685]; valproic acid [PMID 29154799].